Left side:
- a ganglioside Ac-O-8-GT3(d18:1(4E)) [N-acetyl-8-O-acetylneuraminosyl-(2→8)-α-N-acetylneuraminosyl-(2→8)-α-N-acetylneuraminosyl-(2→3)-β-D-galactosyl-(1→4)-β-D-glucosyl-(1↔1)- ceramide(d18:1(4E))(3−)]: CHEBI:230527; formula C66H106N4O38R, charge -3; SMILES *C(=O)N[C@@H](CO[C@@H]1O[C@H](CO)[C@@H](O[C@@H]2O[C@H](CO)[C@H](O)[C@H](O[C@]3(C(=O)[O-])C[C@H](O)[C@@H](NC(C)=O)[C@H]([C@H](O)[C@@H](CO)O[C@]4(C(=O)[O-])C[C@H](O)[C@@H](NC(C)=O)[C@H]([C@H](O)[C@@H](CO)O[C@]5(C(=O)[O-])C[C@H](O)[C@@H](NC(C)=O)[C@H]([C@H](O)[C@@H](CO)OC(C)=O)O5)O4)O3)[C@H]2O)[C@H](O)[C@H]1O)[C@H](O)/C=C/CCCCCCCCCCCCC
Right side:
- a ganglioside Ac-O-9-GT3 (d18:1(4E)) [α-N-acetyl-9-O-acetylneuraminosyl-(2→8)-N-acetyl-α-neuraminosyl-(2→8)-N-acetyl-α-neuraminosyl-(2→3)-β-D-galactosyl-(1→4)-β-D-glucosyl-(1↔1')-ceramide(d18:1(4E))(3−)]: CHEBI:142350; formula C66H106N4O38R, charge -3; SMILES *C(=O)N[C@@H](CO[C@@H]1O[C@H](CO)[C@@H](O[C@@H]2O[C@H](CO)[C@H](O)[C@H](O[C@]3(C(=O)[O-])C[C@H](O)[C@@H](NC(C)=O)[C@H]([C@H](O)[C@@H](CO)O[C@]4(C(=O)[O-])C[C@H](O)[C@@H](NC(C)=O)[C@H]([C@H](O)[C@@H](CO)O[C@]5(C(=O)[O-])C[C@H](O)[C@@H](NC(C)=O)[C@H]([C@H](O)[C@H](O)COC(C)=O)O5)O4)O3)[C@H]2O)[C@H](O)[C@H]1O)[C@H](O)/C=C/CCCCCCCCCCCCC
Reaction SMILES (left to right): *C(=O)N[C@@H](CO[C@@H]1O[C@H](CO)[C@@H](O[C@@H]2O[C@H](CO)[C@H](O)[C@H](O[C@]3(C(=O)[O-])C[C@H](O)[C@@H](NC(C)=O)[C@]([H])([C@H](O)[C@@H](CO)O[C@]4(C(=O)[O-])C[C@H](O)[C@@H](NC(C)=O)[C@]([H])([C@H](O)[C@@H](CO)O[C@]5(C(=O)[O-])C[C@H](O)[C@@H](NC(C)=O)[C@]([H])([C@H](O)[C@@H](CO)OC(C)=O)O5)O4)O3)[C@H]2O)[C@H](O)[C@H]1O)[C@H](O)/C=C/CCCCCCCCCCCCC>>*C(=O)N[C@@H](CO[C@@H]1O[C@H](CO)[C@@H](O[C@@H]2O[C@H](CO)[C@H](O)[C@H](O[C@]3(C(=O)[O-])C[C@H](O)[C@@H](NC(C)=O)[C@]([H])([C@H](O)[C@@H](CO)O[C@]4(C(=O)[O-])C[C@H](O)[C@@H](NC(C)=O)[C@]([H])([C@H](O)[C@@H](CO)O[C@]5(C(=O)[O-])C[C@H](O)[C@@H](NC(C)=O)[C@]([H])([C@H](O)[C@H](O)COC(C)=O)O5)O4)O3)[C@H]2O)[C@H](O)[C@H]1O)[C@H](O)/C=C/CCCCCCCCCCCCC
Status: preliminary, chemically balanced.

Literature: PMID:18677580

These participants make up RHEA:79707: a ganglioside Ac-O-8-GT3(d18:1(4E)) = a ganglioside Ac-O-9-GT3 (d18:1(4E))
Comment: This reaction can occur spontaneously
Specific form of: a ganglioside Ac-O-8-GT3 = a ganglioside Ac-O-9-GT3 (RHEA:79611)
